Pathway figure: Comparative Genomic Analysis of Antarctic Pseudomonas Isolates with 2,4,6-Trinitrotoluene Transformation Capabilities Reveals Their Unique Features for Xenobiotics Degradation
Paper: Comparative Genomic Analysis of Antarctic Pseudomonas Isolates with 2,4,6-Trinitrotoluene Transformation Capabilities Reveals Their Unique Features for Xenobiotics Degradation. Ma. Ángeles Cabrera, et al. Genes (Basel). 2022 Aug;13(8):1354. PMC9407559, F6

Caption: Schematic overview of the main TNT degradation pathways in Pseudomonas spp. under aerobic conditions. (a) The peripheral pathways nitroreduction and denitration are shown with red and blue arrows, respectively. Furthermore, the central pathway β-ketoadipate is shown with green arrows. Discontinuous arrows indicate the proposed steps. TNT-degrading enzymes are as follows: xenobiotic reductase B (XenB), xenobiotic reductase E (XenE), azoreductase potentially involved (AzoR?), nitroreductase (NitroR), old yellow enzymes (OYEs), and unidentified enzyme (?). Unique enzymes of TNT isolates are shown in red letters. 2,4,6-Trinitrotoluene (TNT), 4-nitroso-2,6-dinitrotoluene (4NoDNT), 4-hydroxylamino-2,6-dinitrotoluene (4HADNT), 4-amino-2,6-dinitrotoluene (4ADNT), 2-nitroso-4,6-dinitrotoluene (2NoDNT), 2-hydroxylamino-4,6-dinitrotoluene (2HADNT), 2-amino-4,6-dinitrotoluene (2ADNT), hydride-Meisenheimer complex (H¯-TNT), dihydride-Meisenheimer complex (2H¯-TNT), 2-hydroxylamino-6-nitrotoluene (2HA6NT), 2,4-dinitrotoluene (24DNT), 2-nitrotoluene (2NT), toluene (Tol), tricarboxylic acid cycle (TCA cycle), nitrite (NO2ˉ); (b) β-ketoadipate pathway composed of ortho-catechol cleavage (above) and protocatechuate (below) branches. The degradation pathways of some xenobiotics (e.g., nitroaromatics, benzene, etc.) converge in catechol, while others (e.g., phthalate, p-cresols) can converge in protocatechuate. TNT degradation pathways could also converge in the latter (TNT?). Unique enzymes of TNT isolates are shown in red letters. Enzymes involved in ortho-catechol branch are catechol 1,2-dioxygenase (C1,2O), cis,cis-muconate lactonizing enzyme (MLE), and muconolactone isomerase (MI). Enzymes involved in protocatechuate branch are protocatechuate 3,4-dioxygenase (P3,4O), β-carboxy-cis,cis-muconate lactonizing (CMLE), and γ-carboxy-muconolactone decarboxylase (CMD). Enzymes shared by both branches are β-ketoadipate enol-lactone hydrolase (ELH), β-ketoadipate succinyl-CoA transferase (TR), and β-ketoadipyl-CoA thiolase (TH). β-subunit (β).
